MNXR160641: Transport of PheAsp, Extracellular

Reaction: PMF [side 1] + Phenylalanyl-Aspartate [side 1] = PMF [side 2] + Phenylalanyl-Aspartate [side 2]
Mass and charge balanced. Transport between compartments.
Compounds:
- PMF (MNXM01; mnx:PMF), H, charge 1, SMILES [H+]
- Phenylalanyl-Aspartate (MNXM744832; biggM:pheasp), C13H15N2O5, charge -1, SMILES N[C@H](CC1=CC=CC=C1)C(=O)N[C@@H](CC(=O)[O-])C(=O)O

The same reaction in each source database:
- BiGG PHEASPt (Transport of PheAsp, Extracellular): H+ [cytosol] + Phenylalanyl-Aspartate [cytosol] = H+ [extracellular] + Phenylalanyl-Aspartate [extracellular]
- VMH PHEASPt: h [extracellular] + Phenylalanyl-Aspartate [extracellular] => h [cytosol] + Phenylalanyl-Aspartate [cytosol]
